Reaction: CO2 + ACP + 14-methyl-3-oxo-hexa-decanoyl-ACP = 12-methyl-tetra-decanoyl-ACP + Malonyl-acyl-carrierprotein-
Not balanced or not checked.
Compounds:
- CO2 (MNXM13; chebi:16526), CO2, charge 0, SMILES O=C=O
- ACP (MNXM740696; seedM:cpd11493)
- 14-methyl-3-oxo-hexa-decanoyl-ACP (MNXM9700; seedM:cpd11516)
- 12-methyl-tetra-decanoyl-ACP (MNXM6636; seedM:cpd11515)
- Malonyl-acyl-carrierprotein- (MNXM731940; seedM:cpd11492)

The same reaction in each source database:
- ModelSEED: Malonyl-acyl-carrierprotein- + 12-methyl-tetra-decanoyl-ACP = CO2 + ACP + 14-methyl-3-oxo-hexa-decanoyl-ACP

Names: 12-methyl-tetra-decanoyl-ACP:malonyl-[acyl-carrier-protein] C-acyltransferase (decarboxylating)
EC numbers: 2.3.1.0
Source identifiers: ModelSEED rxn05379
MetaNetX MNXR134876
